Regulon: LexA regulon
Species: Proteus mirabilis HI4320
Database: RegPrecise 3
Biological process: SOS response
Effector: DNA damage
Regulator family: LexA
Regulator locus tag: PMI2749
Regulog: LexA - Enterobacteriales
Regulator type: Transcription factor
Regulation mode: repressor
Size: 20 genes in 16 operons
Method: comparative genomics reconstruction; positions are relative to the first gene's start codon

Regulated operons:
- uvrD. Site: TTCTGTATATATCCACAGTA at -47 (score 5.1). Genes: uvrD (PMI3340): ATP-dependent DNA helicase II.
- recA. Site: TACTGTATGATTATACAGTA at -102 (score 6.1). Genes: recA (PMI0375): Recombinase A.
- sulA. Site: TACTGTATATACATACAGTA at -39 (score 6.3). Genes: sulA (PMI0786): Cell division inhibitor sulA.
- dinB. Site: TACTGTATATTTAAACAGTA at -39 (score 6.1). Genes: dinB (PMI0362): DNA polymerase IV (EC 2.7.7.7).
- lexA. Sites: ACCTGTATATACTCACAGTC at -47 (score 4.9); GACTGTATAAACAAACAGGG at -26 (score 5.2). Genes: lexA (PMI2749): LexA repressor.
- ftsK. Site: TCCTGTTTATGTATACAGTT at -83 (score 5.6). Genes: ftsK (PMI0697): DNA translocase FtsK.
- ydjM. Site: CACTGTATAAATGAACAGCA at -54 (score 5.2). Genes: ydjM (PMI1020): membrane-bound metal-dependent hydrolase.
- recN. Sites: TACTGTATAAAAAACCAGTT at -66 (score 5.6); TACTGTATGTAATTACAGAT at -44 (score 5.1). Genes: recN (PMI1902): DNA repair protein RecN.
- uvrB. Site: AGCTGGATTTTTATCCAGTA at -51 (score 5.3). Genes: uvrB (PMI0607): Excinuclease ABC subunit B.
- ruvA-ruvB. Site: GGCTGGATATACGTCCAGCT at -68 (score 4.5). Genes: ruvA (PMI1115): Holliday junction helicase subunit A; ruvB (PMI1116): Holliday junction DNA helicase B.
- tag. Site: ACATGTGTTTTTATACAGTA at -78 (score 4.7). Genes: tag (PMI2853): DNA-3-methyladenine glycosylase I.
- ssb. Site: AGCTGAATGGATATACAGTA at -188 (score 5.3). Genes: ssb (PMI2747): single-strand binding protein.
- PMI3143-PMI3142-PMI3141. Site: AACTGTTTTTATATACAGGT at -25 (score 5.6). Genes: PMI3143: DNA modification methyltransferase; PMI3142: DNA modification methyltransferase; PMI3141: restriction endonuclease.
- umuD-umuC. Site: TACTGTATAAATAAACAGTA at -47 (score 6.1). Genes: umuD (PMI2484): DNA polymerase V, subunit UmuD; umuC (PMI2485): DNA polymerase V, subunit UmuC.
- dinI. Site: TACTGTATTTATATACAGTT at -45 (score 6.1). Genes: dinI (PMI1958): DNA damage-inducible protein.
- uvrA. Site: TACTGTATATCCATTCAGCT at -84 (score 5.3). Genes: uvrA (PMI2746): excinuclease ABC subunit A.
